# Zur regulon

Organism: Marinomonas sp. MWYL1
Source: RegPrecise 3
Regulator type: Transcription factor
Regulation mode: repressor
Size: 7 genes in 4 operons
Method: comparative genomics reconstruction; positions are relative to the first gene's start codon

Regulated operons:
- Mmwyl1_1122. Site: GTATTGTTACGTTATAACATTAA at -40 (score 5.9). Genes: Mmwyl1_1122: Zinc ABC transporter, periplasmic-binding protein ZnuA.
- Mmwyl1_0291-zur-znuC-znuB. Site: TACTTGTTATATCATAACAAAAT at -51 (score 5.2). Genes: Mmwyl1_0291: putative membrane protein; zur (Mmwyl1_0292): Zinc uptake regulation protein ZUR; znuC (Mmwyl1_0293): Zinc ABC transporter, ATP-binding protein ZnuC; znuB (Mmwyl1_0294): Zinc ABC transporter, inner membrane permease protein ZnuB.
- yciC. Site: GAAATGTTATATCATAACATTTT at -39 (score 6.6). Genes: yciC (Mmwyl1_1446): Putative metal chaperone, GTPase of COG0523 family.
- PF08856. Sites: TTTGTAAAATGTTATAACGTAAC at -23 (score 4.6); AAAATGTTATAACGTAACATGTT at -18 (score 5.8). Genes: PF08856 (Mmwyl1_0929): hypothetical protein.

Biological process: Zinc homeostasis
Effector: Zinc ion, (Zn2+)
Regulator family: FUR
Regulator locus tag: Mmwyl1_0292
Regulog: Zur - Oceanospirillales/Alteromonadales
